Automatic matches of the figure's words to Homo sapiens gene names (unchecked): GALE, GLC1P, GPI, TKT

Caption: Bifidobacterium longum subsp. infantis metabolic pathway for utilization of 2′FL, 3FL, DFL and their constituent monosaccharides. FLs are internalized by ABC transporters and hydrolyzed intracellularly by a set of β-galactosidases and α-fucosidases of various substrate specificities (listed in Fig. ). The resultant monosaccharides enter the Bifid shunt and fermentative pathways characteristic of this taxon. L-fucose catabolism in bifidobacteria has not yet been fully elucidated and is depicted as predicted in, with modifications. Known or predicted genes implicated in L-fucose catabolism are shown as Blon IDs. The central role of the pyruvate node for metabolism of small fucosylated HMOs is highlighted. Dissipation of the excess of L-fucose via yet unidentified efflux transporters for fucose and pyruvate is shown on the left. Enzymes are in gold, compounds in black, secreted fermentation end products are in green or red (for pyruvate). See Supplemental Table for explanation of abbreviations.
Paper: Strain-specific strategies of 2′-fucosyllactose, 3-fucosyllactose, and difucosyllactose assimilation by Bifidobacterium longum subsp. infantis Bi-26 and ATCC 15697. Bryan E. Zabel, et al. Sci Rep. 2020;10:15919. PMC7522266, F2
Pathway figure: Bifidobacterium longum subsp
